taurocyamine kinase
Rhea reaction RHEA:22516

Enzyme classification: EC 2.7.3.4, taurocyamine kinase
Equation: taurocyamine + ATP = N-phosphotaurocyamine + ADP + H(+)
Left side:
- taurocyamine [taurocyamine zwitterion]: CHEBI:58064; formula C3H9N3O3S, charge 0; SMILES NC(=[NH2+])NCCS(=O)(=O)[O-]
- ATP [ATP(4−)]: CHEBI:30616; formula C10H12N5O13P3, charge -4; SMILES Nc1ncnc2c1ncn2[C@@H]1O[C@H](COP(=O)([O-])OP(=O)([O-])OP(=O)([O-])[O-])[C@@H](O)[C@H]1O
Right side:
- N-phosphotaurocyamine [N-phosphonatotaurocyamine(2−)]: CHEBI:57838; formula C3H8N3O6PS, charge -2; SMILES [NH2+]=C(NCCS(=O)(=O)[O-])NP(=O)([O-])[O-]
- ADP [ADP(3−)]: CHEBI:456216; formula C10H12N5O10P2, charge -3; SMILES Nc1ncnc2c1ncn2[C@@H]1O[C@H](COP(=O)([O-])OP(=O)([O-])[O-])[C@@H](O)[C@H]1O
- H(+) [hydron]: CHEBI:15378; formula H, charge 1; SMILES [H+]
Reaction SMILES (left to right): NC(=[NH2+])NCCS(=O)(=O)[O-].NC1=NC=NC2=C1N=CN2[C@@H]1O[C@H](COP(=O)([O-])OP(=O)([O-])OP(=O)([O-])[O-])[C@@H](O)[C@H]1O>>[NH2+]=C(NCCS(=O)(=O)[O-])NP(=O)([O-])[O-].NC1=NC=NC2=C1N=CN2[C@@H]1O[C@H](COP(=O)([O-])OP(=O)([O-])[O-])[C@@H](O)[C@H]1O.[H+]
Status: approved, chemically balanced.
Gene Ontology function: GO:0050324 taurocyamine kinase activity
Cross-references: KEGG R03785; MetaCyc TAUROCYAMINE-KINASE-RXN

Enzymes curated in Swiss-Prot (2 proteins, 2 organisms):
- Schistosoma mansoni (Blood fluke): Smp_194770, Taurocyamine kinase (P16641; experimental; PMID:18765922)
- Arenicola marina (Lugworm) (Lumbricus marinus): Taurocyamine kinase (P11917)

Literature: PMID:18765922
